Reaction: acetate (MNXM26) = acetyl phosphate (MNXM280) + L-ascorbate (MNXM727871)
Not balanced or not checked.
Compounds:
- acetate (MNXM26; chebi:30089), C2H3O2, charge -1, SMILES CC(=O)[O-]
- acetyl phosphate (MNXM280; chebi:22191), C2H3O5P, charge -2, SMILES CC(=O)OP(=O)([O-])[O-]
- L-ascorbate (MNXM727871; chebi:38290), C6H7O6, charge -1, SMILES O=C1O[C@H]([C@@H](O)CO)C([O-])=C1O

The same reaction in each source database:
- ModelSEED: L-Ascorbate + Acetylphosphate = Acetate + H+

Names: ascorbate phosphorylation IV

Source identifiers: ModelSEED rxn45224
MetaNetX MNXR186176
